Kinase: Pdpk1 (3-phosphoinositide dependent protein kinase 1)
Organism: Mus musculus
Source: PhosphoSitePlus kinase-substrate dataset
Notation: residue and position, then seven residues on each side, with modifiable residues in lower case

Substrates (8):
- Akt1 (Akt serine/threonine kinase 1): T308 KDGAtMKtFCGtPEy in Pkinase (in vivo and in vitro, human kinase); T308 KDGAtMKtFCGtPEy in Pkinase (in vivo and in vitro)
- Map3k5 (mitogen-activated protein kinase kinase kinase 5): S973 NEYLRSIsLPVPVLV (in vitro, human kinase); T845 GINPCtEtFTGtLQY in Pkinase (in vitro, human kinase)
- Pdha1 (pyruvate dehydrogenase E1 alpha 1): S232 NRyGMGtsVERAAAS in E1_dh (in vivo, human kinase)
- Pdpk1 (3-phosphoinositide dependent protein kinase 1): S399 SSSSSSHsLSTVETS (in vivo); S244 SKQARANsFVGtAQy in Pkinase (in vivo and in vitro); T516 PEAKNFKtFFVHTPN in PH_3 (in vivo)
- Prkaca (protein kinase, cAMP dependent, catalytic, alpha): T198 RVKGRtWtLCGtPEY in Pkinase (in vitro, human kinase); T198 RVKGRtWtLCGtPEY in Pkinase (in vitro)
- Rps6ka3 (ribosomal protein S6 kinase A3): T577 AENGLLMtPCYtANF in Pkinase (in vitro, human kinase); S227 DHEKKAysFCGtVEy in Pkinase (in vivo and in vitro, human kinase); S386 HQLFRGFsFVAITSD in Pkinase_C (in vitro, human kinase); S369 TAKtPKDsPGIPPsA in Pkinase_C (in vitro); T577 AENGLLMtPCYtANF in Pkinase (in vitro); S227 DHEKKAysFCGtVEy in Pkinase (in vitro); S386 HQLFRGFsFVAITSD in Pkinase_C (in vitro)
- Rps6kb2 (ribosomal protein S6 kinase B2): T228 HEGAItHtFCGTIEY in Pkinase (in vitro, human kinase)
- Tssk3 (testis-specific serine kinase 3): T168 SRRELsQtFCGSTAY in Pkinase (in vitro, human kinase)
